Pathway figure: Bioconductor’s EnrichmentBrowser: seamless navigation through combined results of set- & network-based enrichment analysis
Paper: Bioconductor’s EnrichmentBrowser: seamless navigation through combined results of set- & network-based enrichment analysis. Ludwig Geistlinger, et al. BMC Bioinformatics. 2016;17:45. PMC4721010, F1

Caption: Workflow. Expression data as measured with microarrays or RNA-seq is tested for enrichment of specific functional gene sets, e.g. as defined in the Gene Ontology or the KEGG pathway annotation. Additional information from regulatory networks annotated in specific databases such as the RegulonDB or Yeastract can be exploited. Implemented methods can be carried out individually and combined by selected ranking criteria. Resulting gene set rankings can be browsed as HTML pages allowing detailed inspection (as illustrated in Fig. )
